Pole3 (MGI:MGI:1933378)
Organism: Mus musculus
Type: Gene Ontology causal activity model

Annotated activities:
- Pole3 has protein binding; input Chrac1 [physical interaction: PMID 11000277]